MNXR113772: S-methyl-L-methionine:L-selenocysteine Se-methyltransferase

Reaction: H(+) (MNXM1) + Se-methyl-L-selenocysteine (MNXM2429) + L-methionine (MNXM738804) = S-methyl-L-methionine (MNXM681265) + L-selenocysteine (MNXM732923)
Mass and charge balanced.
EC numbers: 1.1.1.124 (fructose 5-dehydrogenase (NADP(+))); 1.1.1.138 (mannitol 2-dehydrogenase (NADP(+))); 1.1.1.14 (L-iditol 2-dehydrogenase); 1.1.1.67 (mannitol 2-dehydrogenase); 1.1.99.11 (Transferred entry: 1.1.5.14); 1.14.13.50 (pentachlorophenol monooxygenase); 2.1.1.280 (selenocysteine Se-methyltransferase); 2.5.1.18 (glutathione transferase); 2.5.1.48 (cystathionine gamma-synthase); 2.7.1.59 (N-acetylglucosamine kinase); 3.2.1.14 (chitinase); 3.2.1.165 (exo-1,4-beta-D-glucosaminidase); 4.1.3.3 (N-acetylneuraminate lyase); 4.2.1.66 (cyanide hydratase); 5.1.3.8 (N-acylglucosamine 2-epimerase)

The same reaction in each source database:
- KEGG R10430 (S-methyl-L-methionine:L-selenocysteine Se-methyltransferase): S-Methyl-L-methionine + L-Selenocysteine <=> L-Methionine + Se-Methyl-L-selenocysteine
- MetaCyc RXN-14164: S-methyl-L-methionine + L-selenocysteine => Se-methyl-L-selenocysteine + L-methionine + H+
- Rhea 26341: S-methyl-L-methionine + L-selenocysteine = Se-methyl-L-selenocysteine + L-methionine + H(+)
- ModelSEED rxn40228 (S-methyl-L-methionine:L-selenocysteine Se-methyltransferase; 5-keto-D-fructose reductase (NADP+); 5-ketofructose reductase (NADP); ATP:N-acetyl-D-glucosamine 6-phosphotransferase; D-(-)fructose:(NADP+) 5-oxidoreductase; D-fructose dehydrogenase; D-fructose:(acceptor) 5-oxidoreductase; D-fructose:NADP+ 5-oxidoreductase; D-fructose:acceptor 5-oxidoreductase; D-mannitol dehydrogenase; D-mannitol:NAD+ 2-oxidoreductase; D-mannitol:NADP+ 2-oxidoreductase; D-sorbitol 2-dehydrogenase; Formamide hydro-lyase; Glutathione S-transferase; N-Acetylneuraminate lyase; N-Acetylneuraminate pyruvate-lyase; N-Acetylneuraminate pyruvate-lyase (N-acetyl-D-mannosamine-forming); N-acetyl-D-glucosamine 2-epimerase; N-acetylglucosamine kinase; R-nitrile:glutathione R-transferase; [1,4-(N-Acetyl-beta-D-glucosaminyl)]n glycanohydrolase; beta-D-glucosaminide glucosaminohydrolase; bromoxynil,NADPH:oxygen oxidoreductase; cyanide hydratase; cystathionine gamma-synthase, O-succinylhomoserine (Thiol)-lyase (CGS); formamide dehydratase; formamide hydro-lyase; formamide hydro-lyase (cyanide-forming); fructose 5-(nicotinamide adenine dinucleotide phosphate) dehydrogenase; fructose 5-dehydrogenase; fructose 5-dehydrogenase (NADP); fructose 5-dehydrogenase (NADP+); fructose 5-dehydrogenase (acceptor); mannitol 2-dehydrogenase; mannitol 2-dehydrogenase (NADP); mannitol 2-dehydrogenase (NADP+); mannitol dehydrogenase): S-Methyl-L-methionine + Selenocysteine = L-Methionine + H+ + Se-Methylselenocysteine
- ModelSEED rxn47458: S-Methyl-L-methionine + L-selenocysteine = L-Methionine + H+ + Se-Methylselenocysteine
